Causal activity model. Organism: Mus musculus.

1. prostaglandin-E synthase activity, enabled by Ptges2 [PMID 35228744]
   occurs in: cytosol [PMID 12835322]
   part of: cyclooxygenase pathway (primary output prostaglandin E2(1-)) [PMID 35228744]
   primary input: prostaglandin H2(1-)
   primary output: prostaglandin E2(1-)
2. peroxidase activity, enabled by Ptgs2 [PMID 1339449]
   primary input: prostaglandin G2(1-)
   primary output: prostaglandin H2(1-)
3. oxidoreductase activity, acting on paired donors, with incorporation or reduction of molecular oxygen, enabled by Ptgs2 [PMID 1339449]
   primary input: arachidonate
   primary output: prostaglandin G2(1-)
Other statements:
- prostaglandin-endoperoxide synthase activity (made of oxidoreductase activity, acting on paired donors, with incorporation or reduction of molecular oxygen, peroxidase activity; part of cyclooxygenase pathway (primary output prostaglandin E2(1-)); occurs in endoplasmic reticulum lumen) [PMID 1339449, PMID 35228744]

Gene products: Ptges2, Ptgs2

Model: Cyclooxygenase pathway 7 (Mouse)